Fatty acid biosynthesis in Rhizobium leguminosarum bv. trifolii (strain WSM2304)

Class: Lipid metabolism

Member: Acyl carrier protein, gene acpP (Rleg2_1058), UniProt B5ZWD3
  Location: Cytoplasm
  Function: Carrier of the growing fatty acid chain in fatty acid biosynthesis.
  Evidence for the pathway: by sequence model
